1700121C10Rik Mmus (MGI:MGI:1914614)
GO-CAM causal activity model. Organism: Mus musculus.
Gene products: 1700121C10Rik

Other statements:
- 1700121C10Rik (located in cytoplasm (part of testis)) [PMID 31801914]
- 1700121C10Rik (located in nucleus (part of testis)) [PMID 31801914]